MNXR182763: TrnRxn_cpd02261

Reaction: 5-methyl-2'-deoxycytidine [side 1] = 5-methyl-2'-deoxycytidine [side 2]
Mass and charge balanced. Transport between compartments.

The same reaction in each source database:
- ModelSEED rxn39156 (TrnRxn_cpd02261): 5-Methyl-2'-deoxycytidine [inside] = 5-Methyl-2'-deoxycytidine [outside]
